Equation: (3Z)-6-oxohex-3-enoyl-CoA + NADP(+) + H2O = cis-3,4-dehydroadipyl-CoA + NADPH + 2 H(+)
Left side:
- (3Z)-6-oxohex-3-enoyl-CoA [cis-3,4-didehydroadipoyl-CoA semialdehyde(4−)]: CHEBI:58787; formula C27H38N7O18P3S, charge -4; SMILES CC(C)(COP(=O)([O-])OP(=O)([O-])OC[C@H]1O[C@@H](n2cnc3c(N)ncnc32)[C@H](O)[C@@H]1OP(=O)([O-])[O-])[C@@H](O)C(=O)NCCC(=O)NCCSC(=O)C/C=C\CC=O
- NADP(+) [NADP(3−)]: CHEBI:58349; formula C21H25N7O17P3, charge -3; SMILES NC(=O)c1ccc[n+]([C@@H]2O[C@H](COP(=O)([O-])OP(=O)([O-])OC[C@H]3O[C@@H](n4cnc5c(N)ncnc54)[C@H](OP(=O)([O-])[O-])[C@@H]3O)[C@@H](O)[C@H]2O)c1
- H2O [water]: CHEBI:15377; formula H2O, charge 0; SMILES O
Right side:
- cis-3,4-dehydroadipyl-CoA [cis-3,4-didehydroadipoyl-CoA(5−)]: CHEBI:58786; formula C27H37N7O19P3S, charge -5; SMILES CC(C)(COP(=O)([O-])OP(=O)([O-])OC[C@H]1O[C@@H](n2cnc3c(N)ncnc32)[C@H](O)[C@@H]1OP(=O)([O-])[O-])[C@@H](O)C(=O)NCCC(=O)NCCSC(=O)C/C=C\CC(=O)[O-]
- NADPH [NADPH(4−)]: CHEBI:57783; formula C21H26N7O17P3, charge -4; SMILES NC(=O)C1=CN([C@@H]2O[C@H](COP(=O)([O-])OP(=O)([O-])OC[C@H]3O[C@@H](n4cnc5c(N)ncnc54)[C@H](OP(=O)([O-])[O-])[C@@H]3O)[C@@H](O)[C@H]2O)C=CC1
- 2 x H(+) [hydron]: CHEBI:15378; formula H, charge 1; SMILES [H+]
Reaction SMILES (left to right): [H]C(=O)C/C=C\CC(=O)SCCNC(=O)CCNC(=O)[C@H](O)C(C)(C)COP(=O)([O-])OP(=O)([O-])OC[C@H]1O[C@@H](N2C=NC3=C2N=CN=C3N)[C@H](O)[C@@H]1OP(=O)([O-])[O-].NC(=O)C1=CC=C[N+]([C@@H]2O[C@H](COP(=O)([O-])OP(=O)([O-])OC[C@H]3O[C@@H](N4C=NC5=C4N=CN=C5N)[C@H](OP(=O)([O-])[O-])[C@@H]3O)[C@@H](O)[C@H]2O)=C1.[H]O[H]>>CC(C)(COP(=O)([O-])OP(=O)([O-])OC[C@H]1O[C@@H](N2C=NC3=C2N=CN=C3N)[C@H](O)[C@@H]1OP(=O)([O-])[O-])[C@@H](O)C(=O)NCCC(=O)NCCSC(=O)C/C=C\CC(=O)[O-].NC(=O)C1=CN([C@@H]2O[C@H](COP(=O)([O-])OP(=O)([O-])OC[C@H]3O[C@@H](N4C=NC5=C4N=CN=C5N)[C@H](OP(=O)([O-])[O-])[C@@H]3O)[C@@H](O)[C@H]2O)C=CC1.[H+].[H+]
Status: approved, chemically balanced.

Enzymes curated in Swiss-Prot (1 proteins, 1 organisms):
- Aromatoleum evansii (Azoarcus evansii): boxD (Q84HH8; experimental; PMID:16585753)

Literature: PMID:16585753, PMID:18462753

Enzyme classification: EC 1.2.1.77, 3,4-dehydroadipyl-CoA semialdehyde dehydrogenase (NADP(+))
Cross-references: MetaCyc RXN-11053; KEGG R09554
Rhea entry RHEA:25391.
